TRIM73
Organism: Homo sapiens
Identifier: Q86UV7
Protein name: Tripartite motif-containing protein 73

Regulation collected from pathway and interaction resources:
1. BIRC6+RPS27A complex activates TRIM73 [SIGNOR; PMID 34199813]
2. BIRC6+UBA52 complex activates TRIM73 [SIGNOR; PMID 34199813]
3. BIRC6+UBB complex activates TRIM73 [SIGNOR; PMID 34199813]
4. BIRC6+UBC complex activates TRIM73 [SIGNOR; PMID 34199813]
5. RPS27A+UBE2A complex activates TRIM73 [SIGNOR; PMID 34199813]
6. RPS27A+UBE2B complex activates TRIM73 [SIGNOR; PMID 34199813]
7. RPS27A+UBE2C complex activates TRIM73 [SIGNOR; PMID 34199813]
8. RPS27A+UBE2D1 complex activates TRIM73 [SIGNOR; PMID 34199813]
9. RPS27A+UBE2D2 complex activates TRIM73 [SIGNOR; PMID 34199813]
10. RPS27A+UBE2D3 complex activates TRIM73 [SIGNOR; PMID 34199813]
11. RPS27A+UBE2D4 complex activates TRIM73 [SIGNOR; PMID 34199813]
12. RPS27A+UBE2E1 complex activates TRIM73 [SIGNOR; PMID 34199813]
13. RPS27A+UBE2E2 complex activates TRIM73 [SIGNOR; PMID 34199813]
14. RPS27A+UBE2E3 complex activates TRIM73 [SIGNOR; PMID 34199813]
15. RPS27A+UBE2G1 complex activates TRIM73 [SIGNOR; PMID 34199813]
16. RPS27A+UBE2G2 complex activates TRIM73 [SIGNOR; PMID 34199813]
17. RPS27A+UBE2H complex activates TRIM73 [SIGNOR; PMID 34199813]
18. RPS27A+UBE2I complex activates TRIM73 [SIGNOR; PMID 34199813]
19. RPS27A+UBE2J1 complex activates TRIM73 [SIGNOR; PMID 34199813]
20. RPS27A+UBE2J2 complex activates TRIM73 [SIGNOR; PMID 34199813]
21. RPS27A+UBE2K complex activates TRIM73 [SIGNOR; PMID 34199813]
22. RPS27A+UBE2L3 complex activates TRIM73 [SIGNOR; PMID 34199813]
23. RPS27A+UBE2L5 complex activates TRIM73 [SIGNOR; PMID 34199813]
24. RPS27A+UBE2L6 complex activates TRIM73 [SIGNOR; PMID 34199813]
25. RPS27A+UBE2M complex activates TRIM73 [SIGNOR; PMID 34199813]
26. RPS27A+UBE2N complex activates TRIM73 [SIGNOR; PMID 34199813]
27. RPS27A+UBE2NL complex activates TRIM73 [SIGNOR; PMID 34199813]
28. RPS27A+UBE2Q1 complex activates TRIM73 [SIGNOR; PMID 34199813]
29. RPS27A+UBE2Q2 complex activates TRIM73 [SIGNOR; PMID 34199813]
30. RPS27A+UBE2R2 complex activates TRIM73 [SIGNOR; PMID 34199813]
31. RPS27A+UBE2S complex activates TRIM73 [SIGNOR; PMID 34199813]
32. RPS27A+UBE2T complex activates TRIM73 [SIGNOR; PMID 34199813]
33. RPS27A+UBE2U complex activates TRIM73 [SIGNOR; PMID 34199813]
34. RPS27A+UBE2V1 complex activates TRIM73 [SIGNOR; PMID 34199813]
35. RPS27A+UBE2V2 complex activates TRIM73 [SIGNOR; PMID 34199813]
36. RPS27A+UBE2W complex activates TRIM73 [SIGNOR; PMID 34199813]
37. RPS27A+UBE2Z complex activates TRIM73 [SIGNOR; PMID 34199813]
38. UBA52+UBE2A complex activates TRIM73 [SIGNOR; PMID 34199813]
39. UBA52+UBE2B complex activates TRIM73 [SIGNOR; PMID 34199813]
40. UBA52+UBE2C complex activates TRIM73 [SIGNOR; PMID 34199813]
41. UBA52+UBE2D1 complex activates TRIM73 [SIGNOR; PMID 34199813]
42. UBA52+UBE2D2 complex activates TRIM73 [SIGNOR; PMID 34199813]
43. UBA52+UBE2D3 complex activates TRIM73 [SIGNOR; PMID 34199813]
44. UBA52+UBE2D4 complex activates TRIM73 [SIGNOR; PMID 34199813]
45. UBA52+UBE2E1 complex activates TRIM73 [SIGNOR; PMID 34199813]
46. UBA52+UBE2E2 complex activates TRIM73 [SIGNOR; PMID 34199813]
47. UBA52+UBE2E3 complex activates TRIM73 [SIGNOR; PMID 34199813]
48. UBA52+UBE2G1 complex activates TRIM73 [SIGNOR; PMID 34199813]
49. UBA52+UBE2G2 complex activates TRIM73 [SIGNOR; PMID 34199813]
50. UBA52+UBE2H complex activates TRIM73 [SIGNOR; PMID 34199813]
51. UBA52+UBE2I complex activates TRIM73 [SIGNOR; PMID 34199813]
52. UBA52+UBE2J1 complex activates TRIM73 [SIGNOR; PMID 34199813]
53. UBA52+UBE2J2 complex activates TRIM73 [SIGNOR; PMID 34199813]
54. UBA52+UBE2K complex activates TRIM73 [SIGNOR; PMID 34199813]
55. UBA52+UBE2L3 complex activates TRIM73 [SIGNOR; PMID 34199813]
56. UBA52+UBE2L5 complex activates TRIM73 [SIGNOR; PMID 34199813]
57. UBA52+UBE2L6 complex activates TRIM73 [SIGNOR; PMID 34199813]
58. UBA52+UBE2M complex activates TRIM73 [SIGNOR; PMID 34199813]
59. UBA52+UBE2N complex activates TRIM73 [SIGNOR; PMID 34199813]
60. UBA52+UBE2NL complex activates TRIM73 [SIGNOR; PMID 34199813]
61. UBA52+UBE2Q1 complex activates TRIM73 [SIGNOR; PMID 34199813]
62. UBA52+UBE2Q2 complex activates TRIM73 [SIGNOR; PMID 34199813]
63. UBA52+UBE2R2 complex activates TRIM73 [SIGNOR; PMID 34199813]
64. UBA52+UBE2S complex activates TRIM73 [SIGNOR; PMID 34199813]
65. UBA52+UBE2T complex activates TRIM73 [SIGNOR; PMID 34199813]
66. UBA52+UBE2U complex activates TRIM73 [SIGNOR; PMID 34199813]
67. UBA52+UBE2V1 complex activates TRIM73 [SIGNOR; PMID 34199813]
68. UBA52+UBE2V2 complex activates TRIM73 [SIGNOR; PMID 34199813]
69. UBA52+UBE2W complex activates TRIM73 [SIGNOR; PMID 34199813]
70. UBA52+UBE2Z complex activates TRIM73 [SIGNOR; PMID 34199813]
71. UBB+UBE2A complex activates TRIM73 [SIGNOR; PMID 34199813]
72. UBB+UBE2B complex activates TRIM73 [SIGNOR; PMID 34199813]
73. UBB+UBE2C complex activates TRIM73 [SIGNOR; PMID 34199813]
74. UBB+UBE2D1 complex activates TRIM73 [SIGNOR; PMID 34199813]
75. UBB+UBE2D2 complex activates TRIM73 [SIGNOR; PMID 34199813]
76. UBB+UBE2D3 complex activates TRIM73 [SIGNOR; PMID 34199813]
77. UBB+UBE2D4 complex activates TRIM73 [SIGNOR; PMID 34199813]
78. UBB+UBE2E1 complex activates TRIM73 [SIGNOR; PMID 34199813]
79. UBB+UBE2E2 complex activates TRIM73 [SIGNOR; PMID 34199813]
80. UBB+UBE2E3 complex activates TRIM73 [SIGNOR; PMID 34199813]
81. UBB+UBE2G1 complex activates TRIM73 [SIGNOR; PMID 34199813]
82. UBB+UBE2G2 complex activates TRIM73 [SIGNOR; PMID 34199813]
83. UBB+UBE2H complex activates TRIM73 [SIGNOR; PMID 34199813]
84. UBB+UBE2I complex activates TRIM73 [SIGNOR; PMID 34199813]
85. UBB+UBE2J1 complex activates TRIM73 [SIGNOR; PMID 34199813]
86. UBB+UBE2J2 complex activates TRIM73 [SIGNOR; PMID 34199813]
87. UBB+UBE2K complex activates TRIM73 [SIGNOR; PMID 34199813]
88. UBB+UBE2L3 complex activates TRIM73 [SIGNOR; PMID 34199813]
89. UBB+UBE2L5 complex activates TRIM73 [SIGNOR; PMID 34199813]
90. UBB+UBE2L6 complex activates TRIM73 [SIGNOR; PMID 34199813]
91. UBB+UBE2M complex activates TRIM73 [SIGNOR; PMID 34199813]
92. UBB+UBE2N complex activates TRIM73 [SIGNOR; PMID 34199813]
93. UBB+UBE2NL complex activates TRIM73 [SIGNOR; PMID 34199813]
94. UBB+UBE2Q1 complex activates TRIM73 [SIGNOR; PMID 34199813]
95. UBB+UBE2Q2 complex activates TRIM73 [SIGNOR; PMID 34199813]
96. UBB+UBE2R2 complex activates TRIM73 [SIGNOR; PMID 34199813]
97. UBB+UBE2S complex activates TRIM73 [SIGNOR; PMID 34199813]
98. UBB+UBE2T complex activates TRIM73 [SIGNOR; PMID 34199813]
99. UBB+UBE2U complex activates TRIM73 [SIGNOR; PMID 34199813]
100. UBB+UBE2V1 complex activates TRIM73 [SIGNOR; PMID 34199813]
101. UBB+UBE2V2 complex activates TRIM73 [SIGNOR; PMID 34199813]
102. UBB+UBE2W complex activates TRIM73 [SIGNOR; PMID 34199813]
103. UBB+UBE2Z complex activates TRIM73 [SIGNOR; PMID 34199813]
104. UBC+UBE2A complex activates TRIM73 [SIGNOR; PMID 34199813]
105. UBC+UBE2B complex activates TRIM73 [SIGNOR; PMID 34199813]
106. UBC+UBE2C complex activates TRIM73 [SIGNOR; PMID 34199813]
107. UBC+UBE2D1 complex activates TRIM73 [SIGNOR; PMID 34199813]
108. UBC+UBE2D2 complex activates TRIM73 [SIGNOR; PMID 34199813]
109. UBC+UBE2D3 complex activates TRIM73 [SIGNOR; PMID 34199813]
110. UBC+UBE2D4 complex activates TRIM73 [SIGNOR; PMID 34199813]
111. UBC+UBE2E1 complex activates TRIM73 [SIGNOR; PMID 34199813]
112. UBC+UBE2E2 complex activates TRIM73 [SIGNOR; PMID 34199813]
113. UBC+UBE2E3 complex activates TRIM73 [SIGNOR; PMID 34199813]
114. UBC+UBE2G1 complex activates TRIM73 [SIGNOR; PMID 34199813]
115. UBC+UBE2G2 complex activates TRIM73 [SIGNOR; PMID 34199813]
116. UBC+UBE2H complex activates TRIM73 [SIGNOR; PMID 34199813]
117. UBC+UBE2I complex activates TRIM73 [SIGNOR; PMID 34199813]
118. UBC+UBE2J1 complex activates TRIM73 [SIGNOR; PMID 34199813]
119. UBC+UBE2J2 complex activates TRIM73 [SIGNOR; PMID 34199813]
120. UBC+UBE2K complex activates TRIM73 [SIGNOR; PMID 34199813]
121. UBC+UBE2L3 complex activates TRIM73 [SIGNOR; PMID 34199813]
122. UBC+UBE2L5 complex activates TRIM73 [SIGNOR; PMID 34199813]
123. UBC+UBE2L6 complex activates TRIM73 [SIGNOR; PMID 34199813]
124. UBC+UBE2M complex activates TRIM73 [SIGNOR; PMID 34199813]
125. UBC+UBE2N complex activates TRIM73 [SIGNOR; PMID 34199813]
126. UBC+UBE2NL complex activates TRIM73 [SIGNOR; PMID 34199813]
127. UBC+UBE2Q1 complex activates TRIM73 [SIGNOR; PMID 34199813]
128. UBC+UBE2Q2 complex activates TRIM73 [SIGNOR; PMID 34199813]
129. UBC+UBE2R2 complex activates TRIM73 [SIGNOR; PMID 34199813]
130. UBC+UBE2S complex activates TRIM73 [SIGNOR; PMID 34199813]
131. UBC+UBE2T complex activates TRIM73 [SIGNOR; PMID 34199813]
132. UBC+UBE2U complex activates TRIM73 [SIGNOR; PMID 34199813]
133. UBC+UBE2V1 complex activates TRIM73 [SIGNOR; PMID 34199813]
134. UBC+UBE2V2 complex activates TRIM73 [SIGNOR; PMID 34199813]
135. UBC+UBE2W complex activates TRIM73 [SIGNOR; PMID 34199813]
136. UBC+UBE2Z complex activates TRIM73 [SIGNOR; PMID 34199813]

Intercellular roles and location: intracellular